Reaction: L-alanine (MNXM1105732) + NH4(+) (MNXM729302) = H(+) (MNXM1) + alpha-aminopropionitrile (MNXM5613) + 2 H2O (WATER)
Mass and charge balanced.
Compounds:
- L-alanine (MNXM1105732; chebi:57972), C3H7NO2, charge 0, SMILES C[C@H]([NH3+])C(=O)[O-]
- NH4(+) (MNXM729302; chebi:28938), H4N, charge 1, SMILES [H][N+]([H])([H])[H]
- H(+) (MNXM1; mnx:PROTON), H, charge 1, SMILES [H+]
- alpha-aminopropionitrile (MNXM5613; chebi:27959), C3H6N2, charge 0, SMILES CC(N)C#N
- H2O (WATER; mnx:WATER), H2O, charge 0, SMILES [H]O[H]

The same reaction in each source database:
- BiGG: L-Alanine + Ammonium = 2 H2O H2O + Alpha Aminopropiononitrile C3H7N2
- ModelSEED: 2 H2O + H+ + alpha-Aminopropiononitrile = NH3 + L-Alanine

Names: Nitrilase; alpha-Aminopropiononitrile aminohydrolase; Probable hydrolase NIT2; R03542; nitrilase; NTRLASE2
EC numbers: 3.5.5.1 (nitrilase)
Source identifiers: BiGG NTRLASE2, ModelSEED rxn09519, ModelSEED rxn39086
MetaNetX MNXR145814
